SENP1 participates in the dynamic regulation of Elk-1 SUMOylation
SENP1 participates in the dynamic regulation of Elk-1 SUMOylation. James Witty, et al. Biochem J. 2010 Jun 1;428(Pt 2):247-254. PMC2943748, F6

In the absence of ERK pathway signalling, Elk-1 is kept in a repressive state by SUMO-mediated HDAC-2 recruitment. Following ERK activation, Elk-1 is de-SUMOylated, leading to enhanced transactivation capacity, and SENP1 plays a pivotal role in this process. SRE, serum-response element.

Automatic matches of the figure's words to Homo sapiens gene names (unchecked): HDAC2, ELK1, FOS, SENP1
